NOX1: pathway-derived functional interactions
Reactome functional interaction network. Organism: Homo sapiens.

NOX1 is functionally linked, without direction, to [same complex, shared input] DVL2, FZD7, RAC1, RAC3, WNT5A.
NOX1 is functionally linked, without direction, to [same complex] CYBA, NOXA1, NOXO1.